Organism: Homo sapiens
Source: CollecTRI2
Regulator class: candidate transcription cofactor
Content: signed links from curated resources and from text mining of abstracts (ExTRI2); counts in brackets are statements of an increase or a decrease

Activated targets (124):
- VIM (vimentin): ExTRI2 (2 up, 0 down); PMID 20109457, 28287129
- YBX2 (Y-box binding protein 2): ExTRI2; PMID 37860762
- GNMT (glycine N-methyltransferase): ExTRI2; PMID 29416063
- BGLAP (bone gamma-carboxyglutamate protein): ExTRI2; PMID 23617625
- GATA4 (GATA binding protein 4): ExTRI2; PMID 21693691
- WAS (WASP actin nucleation promoting factor): ExTRI2; PMID 32252758
- ABCA1 (ATP binding cassette subfamily A member 1): ExTRI2; PMID 27297104
- ETS1 (ETS proto-oncogene 1, transcription factor): ExTRI2; PMID 24496246
- LEP (leptin): ExTRI2; PMID 20947368
- SREBF1 (sterol regulatory element binding transcription factor 1): ExTRI2 (5 up, 0 down); PMID 20130133, 23147115
- C2CD5 (C2 calcium dependent domain containing 5): ExTRI2; PMID 21907143
- PPARG (peroxisome proliferator activated receptor gamma): ExTRI2 (2 up, 1 down); PMID 22334075, 28394260, 12782654, 19797172
- ARHGDIB (Rho GDP dissociation inhibitor beta): ExTRI2; PMID 21518140
- HSF1 (heat shock transcription factor 1): ExTRI2; PMID 35080342
- RPS6KB1 (ribosomal protein S6 kinase B1): ExTRI2 (3 up, 0 down); PMID 21297943, 17372934, 15358595
- SLC2A4 (solute carrier family 2 member 4): ExTRI2 (2 up, 0 down); PMID 25856301, 15494023, 21907143, 34639094, 23749168
- SLC6A4 (solute carrier family 6 member 4): ExTRI2; PMID 25761794
- AKT3 (AKT serine/threonine kinase 3): ExTRI2; PMID 17372934
- GSK3A (glycogen synthase kinase 3 alpha): ExTRI2; PMID 22793019
- PCK2 (phosphoenolpyruvate carboxykinase 2, mitochondrial): ExTRI2 (2 up, 0 down); PMID 32096546
- CCNA2 (cyclin A2): ExTRI2 (2 up, 2 down); PMID 16982699, 24337067
- MTDH (metadherin): ExTRI2; PMID 21354697
- ABCB1 (ATP binding cassette subfamily B member 1): ExTRI2 (2 up, 0 down); PMID 25134663, 22771706
- CREB1 (cAMP responsive element binding protein 1): ExTRI2 (2 up, 0 down); PMID 17276404, 32096546
- NFE2L2 (NFE2 like bZIP transcription factor 2): ExTRI2 (3 up, 0 down); PMID 28115273, 33532181
- STAT3 (signal transducer and activator of transcription 3): ExTRI2 (3 up, 0 down); PMID 29374601, 25037569
- RELA (RELA proto-oncogene, NF-kB subunit): ExTRI2; PMID 34194546
- MAPK3 (mitogen-activated protein kinase 3): ExTRI2; PMID 20056908
- CYP2A13 (cytochrome P450 family 2 subfamily A member 13): ExTRI2; PMID 21625009
- CKM (creatine kinase, M-type): ExTRI2; PMID 11861503
- CD86 (CD86 molecule): ExTRI2; PMID 37202192
- CTNNB1 (catenin beta 1): ExTRI2; PMID 25148525
- ATP7A (ATPase copper transporting alpha): ExTRI2 (2 up, 0 down); PMID 29301787
- CDK2 (cyclin dependent kinase 2): ExTRI2 (2 up, 1 down); PMID 21297943, 23567263, 24337067
- ATG5 (autophagy related 5): ExTRI2; PMID 31109453
- CCND1 (cyclin D1): ExTRI2 (3 up, 2 down); PMID 20019746, 26064277, 24337067, 30008879, 16405753
- PTGS2 (prostaglandin-endoperoxide synthase 2): ExTRI2; PMID 26234648
- ITPR2 (inositol 1,4,5-trisphosphate receptor type 2): ExTRI2 (3 up, 0 down); PMID 24496246
- TBC1D4 (TBC1 domain family member 4): ExTRI2; PMID 29170369, 34724097
- IL13 (interleukin 13): ExTRI2 (2 up, 0 down); PMID 28455433
- PRLR (prolactin receptor): ExTRI2; PMID 20849614
- CCR2 (C-C motif chemokine receptor 2): ExTRI2; PMID 25240046
- ABCC1 (ATP binding cassette subfamily C member 1 (ABCC1 blood group)): ExTRI2 (2 up, 0 down); PMID 25134663, 22771706
- EPAS1 (endothelial PAS domain protein 1): ExTRI2; PMID 18945681
- MSH3 (mutS homolog 3): ExTRI2; PMID 26185456
- FFAR3 (free fatty acid receptor 3): ExTRI2; PMID 21960994
- SPHK1 (sphingosine kinase 1): ExTRI2 (4 up, 0 down); PMID 17482291, 21392556
- TWIST1 (twist family bHLH transcription factor 1): ExTRI2; PMID 37443129
- TYR (tyrosinase): ExTRI2; PMID 31057097
- SLC9A1 (solute carrier family 9 member A1): ExTRI2; PMID 27629415
- GPLD1 (glycosylphosphatidylinositol specific phospholipase D1): ExTRI2; PMID 20693286
- ID2 (inhibitor of DNA binding 2): ExTRI2; PMID 20849614
- HK2 (hexokinase 2): ExTRI2 (3 up, 0 down); PMID 34320278, 28478227, 33324106, 26512921
- IL6 (interleukin 6): ExTRI2 (3 up, 0 down); PMID 29120957, 37202192
- DUSP1 (dual specificity phosphatase 1): ExTRI2; PMID 24126911
- RAC1 (Rac family small GTPase 1): ExTRI2 (12 up, 0 down); PMID 30735546, 23499910, 31683681, 24438685, 34639094, 27163697, 37511290
- PALLD (palladin, cytoskeletal associated protein): ExTRI2; PMID 21050850
- SOD3 (superoxide dismutase 3): ExTRI2 (3 up, 0 down); PMID 29301787
- IKBKE (inhibitor of nuclear factor kappa B kinase subunit epsilon): ExTRI2 (3 up, 0 down); PMID 22737270
- MMP9 (matrix metallopeptidase 9): ExTRI2 (5 up, 2 down); PMID 30877036, 20514445, 23250987, 19330838, 28902365, 16405753
- CCN2 (cellular communication network factor 2): ExTRI2; PMID 37443129
- EZR (ezrin): ExTRI2; PMID 16793766
- SNAI1 (snail family transcriptional repressor 1): ExTRI2 (4 up, 0 down); PMID 25059120, 25148525, 34194546, 37443129, 31997506
- DLX5 (distal-less homeobox 5): ExTRI2 (2 up, 0 down); PMID 21045156, 32985581, 34203994
- PKM (pyruvate kinase M1/2): ExTRI2 (5 up, 0 down); PMID 29374601, 23863156, 28871187, 26512921
- MDM2 (MDM2 proto-oncogene): ExTRI2; PMID 21438592
- BCL2 (BCL2 apoptosis regulator): ExTRI2 (3 up, 1 down); PMID 21618512, 26185456, 22771706
- CLDN5 (claudin 5): ExTRI2; PMID 30574832
- FOXO3 (forkhead box O3): ExTRI2 (2 up, 1 down); PMID 12691919, 19933843, 35013144, 21551011, 30598523, 11815629
- VEGFA (vascular endothelial growth factor A): ExTRI2 (4 up, 0 down); PMID 35117029, 16469952, 23468863
- FUNDC1 (FUN14 domain containing 1): ExTRI2; PMID 31109453
- AKT1 (AKT serine/threonine kinase 1): ExTRI2 (8 up, 5 down); PMID 36229454, 21555366, 17372934, 17012749, 23100026, 21722267, 19799871, 26500117 and 4 more
- CDK6 (cyclin dependent kinase 6): ExTRI2; PMID 23567263
- ACTA2 (actin alpha 2, smooth muscle): ExTRI2; PMID 37443129
- TIMP1 (TIMP metallopeptidase inhibitor 1): ExTRI2 (2 up, 0 down); PMID 23250987, 24220638
- PINK1 (PTEN induced kinase 1): ExTRI2; PMID 31109453
- JAG1 (jagged canonical Notch ligand 1): SIGNOR (2 up, 0 down); PMID 38402584
- NFKB2 (nuclear factor kappa B subunit 2): ExTRI2; PMID 16613850
- NFIL3 (nuclear factor, interleukin 3 regulated): ExTRI2; PMID 33633735
- ACLY (ATP citrate lyase): ExTRI2; PMID 38193847
- ATG4B (autophagy related 4B cysteine peptidase): ExTRI2; PMID 30443548
- MUC5AC (mucin 5AC, oligomeric mucus/gel-forming): ExTRI2; PMID 29943626
- KRT18 (keratin 18): ExTRI2; PMID 20109457
- ALDH1A1 (aldehyde dehydrogenase 1 family member A1): ExTRI2; PMID 33227065
- MMP2 (matrix metallopeptidase 2): ExTRI2 (4 up, 2 down); PMID 26254095, 30877036, 20514445, 28902365, 26654940, 33324106, 19460343
- MAP3K11 (mitogen-activated protein kinase kinase kinase 11): ExTRI2; PMID 14504284
- MGMT (O-6-methylguanine-DNA methyltransferase): ExTRI2; PMID 26185456
- RALA (RAS like proto-oncogene A): ExTRI2 (3 up, 0 down); PMID 37511290, 30735546, 31683681
- ATG7 (autophagy related 7): ExTRI2; PMID 31109453
- MAP1LC3A (microtubule associated protein 1 light chain 3 alpha): ExTRI2; PMID 24735948
- MTOR (mechanistic target of rapamycin kinase): ExTRI2 (3 up, 1 down); PMID 24368095, 35117029, 33328589, 20668162, 31538882
- PEMT (phosphatidylethanolamine N-methyltransferase): ExTRI2; PMID 29416063
- G6PC1 (glucose-6-phosphatase catalytic subunit 1): ExTRI2; PMID 32096546
- STAT5A (signal transducer and activator of transcription 5A): ExTRI2; PMID 20849614
- TFEB (transcription factor EB): ExTRI2; PMID 31109453
- GLUL (glutamate-ammonia ligase): ExTRI2; PMID 23321478
- IGF1R (insulin like growth factor 1 receptor): ExTRI2; PMID 11212254
- FGFR2 (fibroblast growth factor receptor 2): ExTRI2; PMID 23867201
- LCK (LCK proto-oncogene, Src family tyrosine kinase): ExTRI2; PMID 11466625
- PRKCZ (protein kinase C zeta): ExTRI2; PMID 18353613
- SLC2A2 (solute carrier family 2 member 2): ExTRI2 (2 up, 0 down); PMID 23746671
- TGM2 (transglutaminase 2): ExTRI2; PMID 29242118
- NPM1 (nucleophosmin 1): ExTRI2; PMID 21182834
- MAPK1 (mitogen-activated protein kinase 1): ExTRI2; PMID 20693286
- ITPR1 (inositol 1,4,5-trisphosphate receptor type 1): ExTRI2; PMID 24496246
- ATP6V0D2 (ATPase H+ transporting V0 subunit d2): ExTRI2; PMID 32990653
- HMOX1 (heme oxygenase 1): ExTRI2; PMID 18854316, 19797172
- FOXO1 (forkhead box O1): ExTRI2 (3 up, 1 down); PMID 26711268, 20705244, 25856301, 27363949, 12691919, 16203862, 32358666, 32641353 and 1 more
- ICOS (inducible T cell costimulator): ExTRI2; PMID 30258434
- MYOD1 (myogenic differentiation 1): ExTRI2; PMID 11948187
- HSP90AA1 (heat shock protein 90 alpha family class A member 1): ExTRI2; PMID 21354697
- GSK3B (glycogen synthase kinase 3 beta): ExTRI2 (3 up, 1 down); PMID 18987114, 22019984, 19047055, 25148525, 24434510, 16545776, 32641353, 21960994 and 2 more
- MIR200A (microRNA 200a): ExTRI2 (2 up, 0 down); PMID 27189341, 32922621
- SNAI2 (snail family transcriptional repressor 2): ExTRI2; PMID 37443129
- ELN (elastin): ExTRI2 (2 up, 0 down); PMID 17209135, 28833753
- TGFB1 (transforming growth factor beta 1): ExTRI2 (2 up, 0 down); PMID 28455433
- SIK2 (salt inducible kinase 2): ExTRI2; PMID 17805301
- CYP19A1 (cytochrome P450 family 19 subfamily A member 1): ExTRI2; PMID 26059638
- HIF1A (hypoxia inducible factor 1 subunit alpha): ExTRI2 (5 up, 0 down); PMID 35117029, 30877036, 27545875, 18945681
- SLC2A1 (solute carrier family 2 member 1): ExTRI2; PMID 19079138
- FN1 (fibronectin 1): ExTRI2 (2 up, 0 down); PMID 30444896, 37443129
- MEF2A (myocyte enhancer factor 2A): ExTRI2 (4 up, 1 down); PMID 28965945, 32880392, 11948187
- IL9 (interleukin 9): ExTRI2; PMID 27629415
- MYOG (myogenin): ExTRI2 (3 up, 0 down); PMID 11861503, 37400716, 11948187

Repressed targets (65):
- ACTC1 (actin alpha cardiac muscle 1): ExTRI2; PMID 26654940
- ANO1 (anoctamin 1): ExTRI2 (0 up, 3 down); PMID 33449847
- ARG1 (arginase 1): ExTRI2; PMID 22647600
- ATP2A2 (ATPase sarcoplasmic/endoplasmic reticulum Ca2+ transporting 2): ExTRI2; PMID 21964073
- BAX (BCL2 associated X, apoptosis regulator): ExTRI2 (0 up, 7 down); PMID 24838891, 15817464, 30008879, 27825085, 12697749, 24030155
- BBC3 (BCL2 binding component 3): ExTRI2 (0 up, 5 down); PMID 21686164, 22312312
- BCL2L11 (BCL2 like 11): ExTRI2 (0 up, 2 down); PMID 21303257, 18251703, 24030155
- BECN1 (beclin 1): ExTRI2 (1 up, 1 down); PMID 31109453, 37077346
- BNIP3 (BCL2 interacting protein 3): ExTRI2 (1 up, 1 down); PMID 23100026, 31109453
- BPIFA1 (BPI fold containing family A member 1): ExTRI2; PMID 26654940
- BUB1 (BUB1 mitotic checkpoint serine/threonine kinase): ExTRI2; PMID 20407875
- CASP3 (caspase 3): ExTRI2 (0 up, 4 down); PMID 26185456, 15713898, 22771706, 24622975
- CASP9 (caspase 9): ExTRI2; PMID 24622975
- CAV1 (caveolin 1): ExTRI2; PMID 20849614
- CCL2 (C-C motif chemokine ligand 2): ExTRI2; PMID 18802016
- CD163 (CD163 molecule): ExTRI2; PMID 37202192
- CDH1 (cadherin 1): ExTRI2; PMID 22158034, 33303690
- CDKN1A (cyclin dependent kinase inhibitor 1A): ExTRI2 (7 up, 3 down); PMID 11034077, 24838891, 26064277, 16982699, 26775347, 19433066, 21933447
- CEBPB (CCAAT enhancer binding protein beta): ExTRI2 (1 up, 3 down); PMID 22647600, 37202192
- DCTN6 (dynactin subunit 6): ExTRI2 (1 up, 3 down); PMID 20688159, 21297943, 26064277, 23567263, 21722267
- DEPTOR (DEP domain containing MTOR interacting protein): ExTRI2 (0 up, 3 down); PMID 30444896
- EGR1 (early growth response 1): ExTRI2 (1 up, 2 down); PMID 20649566
- EPHA2 (EPH receptor A2): ExTRI2 (1 up, 1 down); PMID 32922621
- ERBB2 (erb-b2 receptor tyrosine kinase 2): ExTRI2; PMID 35259456
- ESR1 (estrogen receptor 1): ExTRI2 (2 up, 1 down); PMID 19933843, 11507039
- F3 (coagulation factor III, tissue factor): ExTRI2; PMID 32358666
- FBXO32 (F-box protein 32): ExTRI2; PMID 23100026
- FFAR2 (free fatty acid receptor 2): ExTRI2; PMID 21960994
- GAPDH (glyceraldehyde-3-phosphate dehydrogenase): ExTRI2; PMID 21979951
- GLI1 (GLI family zinc finger 1): ExTRI2 (0 up, 4 down); PMID 23900341
- IFNB1 (interferon beta 1): ExTRI2; PMID 35191555
- IFNG (interferon gamma): ExTRI2 (1 up, 1 down); PMID 28714020, 31249571
- IL10 (interleukin 10): ExTRI2; PMID 37202192
- IL7R (interleukin 7 receptor): ExTRI2 (0 up, 2 down); PMID 20705244
- IRS1 (insulin receptor substrate 1): ExTRI2; PMID 17021050
- ITGB1 (integrin subunit beta 1): ExTRI2 (2 up, 1 down); PMID 12517798, 22809628
- LDLR (low density lipoprotein receptor): ExTRI2; PMID 31216345
- MAPK14 (mitogen-activated protein kinase 14): ExTRI2 (0 up, 7 down); PMID 19151757, 27825085, 12697749, 18158623
- MAPK8 (mitogen-activated protein kinase 8): ExTRI2 (0 up, 4 down); PMID 19151757, 27825085, 12697749
- MCL1 (MCL1 apoptosis regulator, BCL2 family member): ExTRI2; PMID 21303257
- MIR194-1 (microRNA 194-1): ExTRI2; PMID 30250222
- MIR200C (microRNA 200c): ExTRI2; PMID 28819383
- MLXIPL (MLX interacting protein like): ExTRI2; PMID 23872024
- MPO (myeloperoxidase): ExTRI2; PMID 36130126
- MTSS1 (MTSS I-BAR domain containing 1): ExTRI2; PMID 28068324
- NLRP3 (NLR family pyrin domain containing 3): ExTRI2 (0 up, 2 down); PMID 30463689
- NOS2 (nitric oxide synthase 2): ExTRI2 (1 up, 2 down); PMID 24277697, 30463689
- NTRK2 (neurotrophic receptor tyrosine kinase 2): ExTRI2; PMID 26654940
- NUP62 (nucleoporin 62): ExTRI2 (1 up, 2 down); PMID 35163412, 31109453, 24368095
- PAK1 (p21 (RAC1) activated kinase 1): ExTRI2; PMID 17012749
- PDCD4 (programmed cell death 4): ExTRI2; PMID 33304903
- PHB2 (prohibitin 2): ExTRI2 (0 up, 2 down); PMID 17565718
- PLN (phospholamban): ExTRI2; PMID 21964073
- PPARGC1A (PPARG coactivator 1 alpha): ExTRI2; PMID 21297943
- PTEN (phosphatase and tensin homolog): ExTRI2; PMID 21555366
- RAB4A (RAB4A, member RAS oncogene family): ExTRI2 (0 up, 5 down); PMID 20728450
- RDX (radixin): ExTRI2; PMID 26500117
- RUNX2 (RUNX family transcription factor 2): ExTRI2; PMID 24122251, 19995912
- SCGB3A2 (secretoglobin family 3A member 2): ExTRI2; PMID 26654940
- SIRT5 (sirtuin 5): ExTRI2; PMID 37609254
- SIRT6 (sirtuin 6): ExTRI2 (0 up, 2 down); PMID 37184210
- SOCS2 (suppressor of cytokine signaling 2): ExTRI2; PMID 20849614
- TP53 (tumor protein p53): ExTRI2; PMID 21686164, 14612499
- ULK1 (unc-51 like autophagy activating kinase 1): ExTRI2; PMID 24368095
- XIAP (X-linked inhibitor of apoptosis): ExTRI2 (1 up, 2 down); PMID 14612499, 16278380, 32977414

Targets with no sign in the literature, given a positive sign by the database's default rules (39):
- FAIM (Fas apoptotic inhibitory molecule): ExTRI2; PMID 31270932
- MYCN (MYCN proto-oncogene, bHLH transcription factor): ExTRI2; PMID 23468863, 35018218
- MYOCD (myocardin): ExTRI2; PMID 29025710, 25201081
- GRPR (gastrin releasing peptide receptor): ExTRI2; PMID 23468863
- PPID (peptidylprolyl isomerase D): ExTRI2; PMID 25650317
- WIPF1 (WAS/WASL interacting protein family member 1): ExTRI2; PMID 28166194
- FOXP3 (forkhead box P3): ExTRI2; PMID 23749633
- ENDOG (endonuclease G): ExTRI2; PMID 28965945
- SMURF1 (SMAD specific E3 ubiquitin protein ligase 1): ExTRI2; PMID 27036023
- PKP1 (plakophilin 1): ExTRI2; PMID 23444369
- SLC9A3 (solute carrier family 9 member A3): ExTRI2; PMID 14699494
- PLEKHG4 (pleckstrin homology and RhoGEF domain containing G4): ExTRI2; PMID 27163697
- TRAF6 (TNF receptor associated factor 6): ExTRI2; PMID 24805195
- TAGLN (transgelin): ExTRI2; PMID 25201081
- MAP3K5 (mitogen-activated protein kinase kinase kinase 5): ExTRI2; PMID 12697749
- SOX9 (SRY-box transcription factor 9): ExTRI2; PMID 21693691
- ANKRD2 (ankyrin repeat domain 2): ExTRI2; PMID 21737686
- PHLPP2 (PH domain and leucine rich repeat protein phosphatase 2): ExTRI2; PMID 20089132
- DNMT3B (DNA methyltransferase 3 beta): ExTRI2; PMID 20506537
- TMOD3 (tropomodulin 3): ExTRI2; PMID 25575350, 26280982
- NOS3 (nitric oxide synthase 3): ExTRI2; PMID 21960994
- YAP1 (Yes1 associated transcriptional regulator): ExTRI2; PMID 28166194
- CREBZF (CREB/ATF bZIP transcription factor): ExTRI2; PMID 26340929
- PROM1 (prominin 1): ExTRI2; PMID 24760019
- SLC6A3 (solute carrier family 6 member 3): ExTRI2; PMID 22778840
- EREG (epiregulin): ExTRI2; PMID 19933843
- RPS6 (ribosomal protein S6): ExTRI2; PMID 26490682
- NFKBIA (NFKB inhibitor alpha): ExTRI2; PMID 11518769
- IL17A (interleukin 17A): ExTRI2; PMID 28849233
- SF1 (splicing factor 1): ExTRI2; PMID 21693691
- ALKBH5 (alkB homolog 5, RNA demethylase): ExTRI2; PMID 35036361
- FOXO4 (forkhead box O4): ExTRI2; PMID 29025710
- PRKCB (protein kinase C beta): ExTRI2; PMID 19116344
- RHOA (ras homolog family member A): ExTRI2; PMID 28289332
- SLC5A1 (solute carrier family 5 member 1): ExTRI2; PMID 20164156
- ELF1 (E74 like ETS transcription factor 1): ExTRI2; PMID 16545776
- PHLPP1 (PH domain and leucine rich repeat protein phosphatase 1): ExTRI2; PMID 20089132
- CD44 (CD44 molecule (IN blood group)): ExTRI2; PMID 24760019
- DAB2IP (DAB2 interacting protein): ExTRI2; PMID 27036023

Regulator: AKT2 (AKT serine/threonine kinase 2)
